Caption: A hypothetical pathway for caprazamycin biosynthesis.
Paper: Identification and Manipulation of the Caprazamycin Gene Cluster Lead to  New Simplified Liponucleoside Antibiotics and Give Insights into the  Biosynthetic  Pathway. Leonard Kaysser, et al. J Biol Chem. 2009 May 29;284(22):14987-14996. PMC2685681, F5
Pathway figure: A hypothetical pathway for caprazamycin biosynthesis
